Reaction: D-mannitol-1-phosphate:NAD+ 5-oxidoreductase
KEGG reaction R00758

[Equation]
D-Mannitol 1-phosphate + NAD+ <=> D-Fructose 6-phosphate + NADH + H+

[Compounds]
NAD+ (C00003, C21H28N7O14P2)
NADH (C00004, C21H29N7O14P2)
H+ (C00080, H)
D-Fructose 6-phosphate (C00085, C6H13O9P)
D-Mannitol 1-phosphate (C00644, C6H15O9P)

[Substrate-product pairs]
NAD+ / NADH (RC00001)
D-Fructose 6-phosphate / D-Mannitol 1-phosphate (RC00085)

[Pathways]
Fructose and mannose metabolism (map00051)
Metabolic pathways (map01100)

[Enzymes]
mannitol-1-phosphate 5-dehydrogenase (EC 1.1.1.17)

[Orthologs]
mannitol-1-phosphate 5-dehydrogenase (mtlD, K00009): E. coli mtlD

[Cross-references]
RHEA: 19664
